UQCC6
Organism: Homo sapiens
Identifier: Q69YU5
Protein name: Ubiquinol-cytochrome c reductase complex assembly factor 6

Regulation collected from pathway and interaction resources:
- Signalling regulators without a cited paper, each activates UQCC6: COL1A1, HSPG2 [KEGG]

Intercellular roles and location: intracellular, secreted, transmembrane